OptFlux repository model iOG654: Tyrosine metabolism
Organism: Natronomonas pharaonis
1 reaction.
The model file names no subsystems; reactions are grouped by the subsystem or pathway that their identifiers have in BiGG, VMH, KEGG or MetaCyc, so a group may be only a fragment of its pathway.

1. 4.1.1.25 (R00736)
   L-Tyrosine + H+ => Tyramine + CO2  (intracellular)